MNXR203710: reaction in the MetaNetX namespace

Reaction: 3',3'-c-di-AMP (MNXM103353) + 2 H2O (WATER) = 2 H(+) (MNXM1) + 2 AMP (MNXM728294)
Mass and charge balanced.

The same reaction in each source database:
- Rhea 83427: 3',3'-c-di-AMP + 2 H2O = 2 AMP + 2 H(+)
